A compound

[Properties]
- Formula: C16H30O
- Exact mass: 238.2297
- Mol weight: 238.41

[Reactions]
- Hexadecanal + NADP+ <=> this compound + NADPH + H+ (R02463, EC 1.3.1.27)
- Sphingosine 1-phosphate <=> Ethanolamine phosphate + this compound (R06516, EC 4.1.2.27, 4.1.2.-)

[Classification]
- Lipids > FA  Fatty acyls > FA06 Fatty aldehydes

This compound is Hexadecenal.
KEGG compound C06123
Also called: 2-trans-Hexadecenal; (2E)-Hexadecenal

[Cross-references]
- PubChem: 8380
- ChEBI: 17585 179675
- LIPIDMAPS: LMFA06000089
- J-GLOBAL: J346.316H
